SFXN2: innate immunity interactions
Curated in InnateDB. Organism: Homo sapiens.

- RNF2 (RING1B) physically associates with SFXN2 (physical association). coimmunoprecipitation, epithelial cell, prostate gland, PMID 24457600